Pathway figure: p38MAPK-MK2 axis is activated in response to diverse inflammatory stimuli
Paper: The p38MAPK-MK2 Signaling Axis as a Critical Link Between Inflammation and Synaptic Transmission. Edward Beamer, et al. Front Cell Dev Biol. 2021;9:635636. PMC7876405, F1
Automatic matches of the figure's words to Homo sapiens gene names (unchecked): MYD88, TRAF6, IL33, TRAF2, TRADD, TNF, TLR3, TAB1, TAB2, TLR4, TAB3

Caption: p38MAPK-MK2 axis is activated in response to diverse inflammatory stimuli. p38MAPK is a point of convergence for a wide diversity of intracellular signaling pathways triggered by pattern recognition receptors and receptors for cytokines and other inflammatory signaling molecules. Following activation of RAGE, (A) the p38MAPK-MK2 signaling axis is activated downstream of p21Ras, via MKK3/6 (; ). Activation of receptors in the IL1R superfamily (B), including the toll-like receptors, signal through MyD88 and IRAK, to phosphorylate TRAF6, which in turn activates MKK3/6 and then p38MAPK (; ). (C) Activation of TGFβR, meanwhile leads to activation of p38MAPK, via TAK1 phosphorylation of MKK3/6 (). This TAK1-dependent pathway is also activated downstream of TNFR1 and TLR3 activation, via RIP1 (). (D) Activation of TNF receptor 1 activates p38MAPK via TRAF2 phosphorylation of MKK3/6.
